Drug group: Varlitinib
KEGG drug group DG01357

Class
- Antineoplastic
- DG01918  Tyrosine kinase inhibitor
- DG01917  Receptor tyrosine kinase inhibitor

Members
- D09689  Varlitinib (USAN/INN)
- D09690  Varlitinib tosylate (USAN)
